enabled by gata5 Drer
Organism: Danio rerio
Type: Gene Ontology causal activity model
Gene products: foxj1b, gata5, gata6, mir210, slc3a2a

Activities in causal order:
1. activity of gata5 [genetic interaction, mutant phenotype: PMID 30593510]
   is causally upstream of, negative effect (-) step 3 (gene expression) [genetic interaction, mutant phenotype: PMID 30593510]; step 2 (mir210 activity) [genetic interaction, mutant phenotype: PMID 30593510]
2. activity of mir210 [mutant phenotype: PMID 30593510]
   is causally upstream of, negative effect (-) myeloid dendritic cell differentiation [genetic interaction, mutant phenotype: PMID 30593510]
3. gene expression
   input: mir210 [PMID 30593510]
4. activity of gata6 [genetic interaction, mutant phenotype: PMID 30593510]
   is causally upstream of, negative effect (-) step 6 (gene expression); step 5 (mir210 activity) [genetic interaction, mutant phenotype: PMID 30593510]
5. activity of mir210
   is causally upstream of, negative effect (-) myeloid dendritic cell differentiation
6. gene expression
   input: mir210
7. activity of mir210 [mutant phenotype: PMID 30593510]
   is causally upstream of or within step 8 (miRNA-mediated post-transcriptional gene silencing) [mutant phenotype: PMID 30593510]
8. miRNA-mediated post-transcriptional gene silencing
   input: foxj1b [PMID 30593510]
9. activity of mir210 [mutant phenotype: PMID 30593510]
   is causally upstream of step 10 (miRNA-mediated post-transcriptional gene silencing) [mutant phenotype: PMID 30593510]
10. miRNA-mediated post-transcriptional gene silencing
   input: slc3a2a [PMID 30593510]
Other statements:
- foxj1b
- miRNA-mediated post-transcriptional gene silencing
- mir210
- molecular_function
- slc3a2a